Pathway figure: EGF receptor-signal transduction pathway
Paper: Epidermal growth factor receptor tyrosine kinase inhibitors for the treatment of non-small-cell lung cancer: results and open issues. K. Bencardino, et al. Intern Emerg Med. 2007 Mar;2(1):3-12. PMC2780603, F1
